XYLT2 (Homo sapiens): relations recorded in KEGG
The pairs below are inferred automatically from reactions and complexes. Any citations are for those, not for the pair itself.

XYLT2 catalyses a step that follows the step catalysed by GXYLT1; OGT; POFUT1; POGLUT1; POMT1.
XYLT2 catalyses a step that precedes the step catalysed by AK3; B3GLCT; ENTPD3; ENTPD5; EXTL3; GBGT1; GCNT3; GCNT4; GXYLT1; LFNG; MGAT5B; OGT; PLOD3; PNPT1; POGLUT1; POMGNT1.